# 3-carboxymuconate cycloisomerase (3-carboxy-cis,cis-muconate cycloisomerase, pcaB, UniProt Q59092)

Organism: Acinetobacter baylyi ADP1
EC: 5.5.1.2

## Function
Catalyzes an anti cycloisomerization.

## Reactions catalysed
3-Carboxymuconate <=> 4-carboxymuconolactone